Organism: Mycobacterium tuberculosis H37Rv
Source: CoryneRegNet 7

Repressed targets (1):
- fadE8 (Rv0672), acyl-CoA dehydrogenase FadE8: experimental (Minch et al. 2015), PMID 25581030

Regulon: Rv0674 regulon
Regulator gene: hypothetical protein
